Pentose phosphate pathway in Klebsiella terrigena (Raoultella terrigena)

Class: Carbohydrate degradation

Sub-pathway: D-ribulose 5-phosphate from D-glucose 6-phosphate (oxidative stage)
Step 3 of 3: 6-phosphogluconate dehydrogenase, decarboxylating, gene gnd, UniProt P41577, EC 1.1.1.44
  6-phospho-D-gluconate + NADP(+) = D-ribulose 5-phosphate + CO2 + NADPH [RHEA:10116]
  Evidence for the pathway: by similarity
